SP2 (Sp2 transcription factor)
Homo sapiens, HTRIdb

Content: experimentally verified transcription factor binding to human genes, grouped by technique and paper

Chromatin Immunoprecipitation, PMID 19340300 (1):
- CDKN2A (cyclin dependent kinase inhibitor 2A)

Electrophoretic Mobility Shift Assay, PMID 17071613 (1):
MMP9
